RGS22 (Homo sapiens): relations recorded in Comparative Toxicogenomics Database

RGS22 is affected by 17beta-estradiol [PMID 25321415]; 4,4'-sulfonyldiphenol [PMID 31601247]; aldehyde [PMID 25014914]; butanal [PMID 26079696]; daidzein [PMID 27424125]; daidzein 7-O-beta-D-glucoside [PMID 27424125]; genistein [PMID 27424125]; genistein 7-O-beta-D-glucoside [PMID 27424125]; glycitein [PMID 27424125]; glycitin [PMID 27424125]; irinotecan [PMID 18927307]; nickel atom [PMID 24768652]; pentanal [PMID 26079696]; propanal [PMID 26079696].